Dihydropteridine (cpd03360) in ModelSEED biochemistry

formula C6H6N4, charge 0, mass 134.0; SMILES c1ncc2c(n1)=NCCN=2; InChIKey KVDQMARGGBLIJM-UHFFFAOYSA-N

Synonyms: 6,7-Dihydropteridine; 6,7-dihydropteridine; 67-DIHYDROPTERIDINE; a 6,7-dihydropteridine

KEGG C05649; MetaCyc 67-DIHYDROPTERIDINE, CPD-22629; ChEBI 30156; BiGG dhptdn

Formed in:
- Tetrahydropteridine + NAD-P-OR-NOP <=> H+ + Dihydropteridine + NADH-P-OR-NOP (rxn17245, EC 1.5.1.34)
- a 4a-hydroxytetrahydropteridine <=> H2O + Dihydropteridine (rxn57659)
Consumed in:
- NADH + H+ + Dihydropteridine => NAD + Tetrahydropteridine (rxn05087, EC 1.5.1.34)
- NADPH + H+ + Dihydropteridine => NADP + Tetrahydropteridine (rxn05088, EC 1.5.1.34)
- Dihydropteridine <=> a 7,8-dihydropteridine (rxn60108)